asoxime chloride
Chlorocebus aethiops, Comparative Toxicogenomics Database, MeSH C022870

Interactions in context:
- asoxime chloride inhibits the reaction [cyclohexyl methylphosphonofluoridate results in decreased activity of ACHE protein] (PMID 18555982)
- asoxime chloride inhibits the reaction [S-(N,N-diethylaminoethyl) isobutyl methylphosphothiolate results in decreased activity of ACHE protein] (PMID 18555982)
- asoxime chloride inhibits the reaction [Soman results in decreased activity of ACHE protein] (PMID 18555982)
